Organism: Azotobacter vinelandii (strain DJ / ATCC BAA-1303)

Member: Thymidylate synthase, gene thyA (Avin_48170), UniProt C1DK16, EC 2.1.1.45
  dUMP + (6R)-5,10-methylene-5,6,7,8-tetrahydrofolate = 7,8-dihydrofolate + dTMP [RHEA:12104]
  Location: Cytoplasm
  Evidence for the pathway: by sequence model

Pathway: dTTP biosynthesis (pyrimidine metabolism) in Azotobacter vinelandii (strain DJ / ATCC BAA-1303).
